Organism: Sphingobium chlorophenolicum

Member: Bifunctional protein FolD, gene folD, UniProt Q8KN38, EC 1.5.1.5, 3.5.4.9
  (6R)-5,10-methylene-5,6,7,8-tetrahydrofolate + NADP(+) = (6R)-5,10-methenyltetrahydrofolate + NADPH [RHEA:22812]
  (6R)-5,10-methenyltetrahydrofolate + H2O = (6R)-10-formyltetrahydrofolate + H(+) [RHEA:23700]
  Function: Catalyzes the oxidation of 5,10-methylenetetrahydrofolate to 5,10-methenyltetrahydrofolate and then the hydrolysis of 5,10-methenyltetrahydrofolate to 10-formyltetrahydrofolate.
  Evidence for the pathway: by sequence model

Pathway: tetrahydrofolate interconversion (one-carbon metabolism) in Sphingobium chlorophenolicum.
